cnot8 (ZFIN:ZDB-GENE-040426-2845)
GO-CAM causal activity model. Organism: Danio rerio.

Annotated activities:
- cnot8 acts causally upstream of or within neuron development [PMID 25478689]